# dobutamine
Type: chemical
Organism: Homo sapiens
Identifier: CHEBI:4670

Targets:
1. dobutamine (chemical) down-regulates YAP1 (indirect). PMID 23431053